Curated chemical-gene interactions, Comparative Toxicogenomics Database
Organism: organism not stated

The compound results in decreased activity of protein:
- PDE3B (PMID 19167487)

Compound: OPC 3911 (MeSH C060853)
